Kinetic measurements of one enzymatic reaction
Bacillus thermoproteolyticus: thermolysin (EC 3.4.24.27), npr (P00800). Source: Thermolysin: kinetic study with oligopeptides (PMID 4993757).
  - forward direction; rate law Michaelis-Menten; pH 7, 40 °C; concentration(Benzyloxycarbonyl-Phe-Ala-Ala) 0.0025 M, kcat/Km(Benzyloxycarbonyl-Phe-Ala-Ala) 8400 M^-1 s^-1, Km(Benzyloxycarbonyl-Phe-Ala-Ala) 0.0026 M, kcat 21.9 s^-1, concentration(unknown compound) 0.0004 mg/ml

Reaction: H2O + Benzyloxycarbonyl-Phe-Ala-Ala <-> Ala-Ala + Benzyloxycarbonyl-Phe (SABIO-RK)
MetaNetX Reaction: MNXR141638